Organism: Rattus norvegicus

Receptors in cell-cell communication lists:
Il1rap (Interleukin-1 receptor accessory protein): listed by ConnectomeDB2025; inferred from the human pair; PMID 22357843, 25908590
Il1rapl1 (Interleukin-1 receptor accessory protein-like 1): listed by ConnectomeDB2025; PMID 21926414, 25908590
Lrrc4b (Leucine-rich repeat-containing protein 4B): listed by ConnectomeDB2025; inferred from the human pair; PMID 23345436
Nlgn3 (Neuroligin-3): listed by ConnectomeDB2025; inferred from the human pair; PMID 33758193
Slitrk1: listed by ConnectomeDB2025; inferred from the human pair; PMID 23345436
Slitrk2: listed by ConnectomeDB2025; inferred from the human pair; PMID 23345436, 25989451
Slitrk3: listed by ConnectomeDB2025; inferred from the human pair; PMID 23345436

Ligand: Ptprd